The cytoskeleton in adrenal steroidogenesis
The Cytoskeleton in Adrenal Physiology and Tumours: Functional Roles and Emerging Molecular Targets. Rosa Catalano, et al. Int J Mol Sci. 2025 Nov;26(21). PMC12607403, F2

The role of the cytoskeleton in adrenal steroidogenesis. This figure schematically represents the involvement of cytoskeleton filaments and cytoskeleton binding proteins in steroidogenesis. The adrenocorticotropic hormone (ACTH) acts to increase the amount of cyclic AMP (cAMP) in adrenal cells. The activation of the cAMP pathway promotes both an increase in the microtubule dynamic and actin filament remodelling with a consequent increase in cholesterol transport into the mitochondria and a promotion of steroidogenesis. The ATP-dependent actomyosin contraction also has an effect on the reorganization of intermediate filaments, increasing mitochondria–lipid droplet interaction and steroidogenesis. Intermediate filament remodelling is also promoted by Ca2+-calmodulin phosphorylation. Two pathways involving cytoskeletal binding partners have been identified as key mediators of the effect of cAMP on the cytoskeleton in promoting steroidogenesis. cAMP activates PKA, which is able to phosphorylate RhoA on serine 188, promoting its interaction with diaphanous-related formin 1 (DIAPH1), and to directly phosphorylate DIAPH1 on threonine 759. In both cases, DIAPH1 is able to directly bind vimentin, actin, and tubulin as well as binding partners or cytoskeletal regulators, promoting cytoskeletal remodelling and consequently increasing mitochondrial trafficking and steroidogenesis. In addition, cAMP produces an inhibitory effect on the Rho-ROCK-LIMK pathway, reducing the phosphorylation and thus inactivation of cofilin. The presence of a more active cofilin leads to increased actin filament remodelling, promoting mitochondria–lipid droplet interaction and steroidogenesis

Text mining of the figure suggests these Homo sapiens genes: CAMP
